Organism: Homo sapiens
Source: PanglaoDB, cell type

Members (14):
- ASGR1, CDH16, DIO1, FOXE1, IYD, KCNIP3, PRLR, SLC16A11, SLC26A7, SLC6A4, TG, TPO, TSHR, TTF1

Category: Follicular cells